Pathway figure: Endosomal and cytoplasmic viral RNA sensing by RLRs and TLRs
Paper: Cellular Stress Responses against Coronavirus Infection: A Means of the Innate Antiviral Defense. Ji-Seung Yoo, et al. J Microbiol Biotechnol. 2024 Jan 28;34(1):a032870. PMC10840489, F3
Candidate Homo sapiens genes, from OCR of the figure and alias matching: MAVS, TLR7, IRF3, IRF7, TLR3, MYD88

Caption: Infection of RNA viruses triggers activation of the cytosolic (RIG-I and MDA5) and endosomal (TLR3 and TLR7) RNA sensors. RIG-I and MDA5 detect various types of cytoplasmic viral RNAs, while TLRs recognize endosomal ssRNA (TLR7) or dsRNA (TLR3). Activated RLRs trigger the IFN signaling pathway via interaction with signaling adapter protein, MAVS. Activated TLR3 and TLR7 activate the antiviral IFN program through TRIF and MyD88, respectively, that commonly activate several transcription factors that are involved in the gene expression of antiviral interferons and proinflammatory cytokines.
